PMID:33262333 mouse
GO-CAM causal activity model. Organism: Mus musculus.

Activities:
1. activity of Gm14461 [direct assay: PMID 33262333]
   occurs in: macrophage [PMID 33262333]
2. activity of Gm14461 [direct assay: PMID 33262333]
   occurs in: aorta [PMID 33262333]
3. activity of Gm14461 [mutant phenotype: PMID 33262333]
   part of: macrophage apoptotic process (occurs in blood vessel wall) [PMID 33262333]
4. lncRNA binding, enabled by Elavl1 [direct assay: PMID 33262333]
   input: Gm14461 [PMID 33262333]
5. activity of Gm14461 [mutant phenotype: PMID 33262333]
   part of: regulation of intracellular protein transport [PMID 33262333]
6. protein binding, enabled by Gm14461 [physical interaction: PMID 33262333]

Gene products: Elavl1, Gm14461